Organism: Pseudomonas fluorescens (strain Pf0-1)

Sub-pathway: alpha-ribazole from 5,6-dimethylbenzimidazole
Step 1 of 2: Nicotinate-nucleotide--dimethylbenzimidazole phosphoribosyltransferase, gene cobT (Pfl01_1648), UniProt Q3KFR5, EC 2.4.2.21
  5,6-dimethylbenzimidazole + nicotinate beta-D-ribonucleotide = alpha-ribazole 5'-phosphate + nicotinate + H(+) [RHEA:11196]
  Function: Catalyzes the synthesis of alpha-ribazole-5'-phosphate from nicotinate mononucleotide (NAMN) and 5,6-dimethylbenzimidazole (DMB).
  Evidence for the pathway: by sequence model

Pathway: alpha-ribazole biosynthesis (nucleoside biosynthesis) in Pseudomonas fluorescens (strain Pf0-1).
